Regulated operon: yozR
Organism: Bacillus subtilis 168
Source: DBTBS 4.1

Genes
Genes Synonyms Direction Genome position Function COG ID
yozR gerT + 2123220..2123693

 

Operon evidence: Genome analysis: both sides are on the opposite strand
Reference:

Promoters

Binding factor Regulation Location Absolute position Binding seq.(cis-element) Experimental evidence
GerE Negative ND ND ND Ferguson CC, et al. (2007): DB RG FP
SigK Promoter ND 2123939..2124023 CTTTAGAGCATCTTATATTATATCACGTGAAAGATCTGGTGGGCATATACTATTTTGTCCGTGAAGAAAGGATGTGAAGACAATG Ferguson CC, et al. (2007): DB RG HM

Terminator

Terminator sequence Absolute position Position from stop codon Free energy [kcal/mol] Downstream of
CATCCGATAAAAAACGGCCTGCAATCGATGCAGGCCGTTTTTTATTAATAGA
              >>>>>>>>>     <<<<<<<<<
2124499..2124521
806..828
-19.9
yozR
